Relations of Homo sapiens trans-hex-2-enoyl-CoA in Recon X, through Pathway Commons
The pairs below are inferred automatically from reactions and complexes. Any citations are for those, not for the pair itself.

trans-hex-2-enoyl-CoA is produced from coenzyme Q10 [PMID 1774065, 3597357, 6240978, 7876265, 17603022]; hexanoyl-CoA [PMID 1774065, 3597357, 6240978, 7876265, 12654921, 17603022].
trans-hex-2-enoyl-CoA is used to produce (S)-3-hydroxyhexanoyl-CoA [PMID 8012501, 8188243]; acetyl-CoA(4-) [PMID 20064629, 20195903, 20490924]; butyryl-CoA(4-) [PMID 20064629, 20195903, 20490924]; hexanoyl-CoA [PMID 12654921].
trans-hex-2-enoyl-CoA reacts with coenzyme A(4-) [PMID 20064629, 20195903, 20490924].